Level of organisation: Cellular
Cell type: hepatocyte
Organ: liver
Component: process glutathione binding (GO:0043295), object glutathione conjugate (CHEBI:24335), action increased
Downstream events: Depletion, GSH
Taxa (evidence): Vertebrates (high)
Life stages: All life stages (high)
Sex: Unspecific (high)

Name: Conjugation, GSH
Key event 2131, AOP-Wiki

Part of:
- Glutathione conjugation leading to reproductive dysfunction via oxidative stress (AOP 492, as molecular initiating event)

How it works:
Glutathione, GSH (γ-L-glutamyl-L-cysteinyl-glycine) is a tripeptide synthesized in the intracellular media in a two-step process: bond between glutamic acid and cysteine by the enzyme glutamate-cystein ligase followed by the combination of the resulting dipeptide with a glycin, which is catalyzed by glutathione-synthetase (Lushchak 2012; Hellou, Ross, and Moon 2012; Aquilano, Baldelli, and Ciriolo 2014). In the oxidative stress pathway, GSH is used as substrate by different types and isoforms of enzymes, such as glutathione-reductases (GRs), glutathione-peroxidases (GPXs) and glutathione-transferases (GSTs).
Conjugation with glutathione might happen spontaneously, but it is a reaction primarily catalyzed by GSTs (X. Li 2009). This class of enzymes conjugates the tripeptide with toxic chemicals (e.g. arene, oxides, unsaturated carbonyls, organic halides) in order to neutralize them, making them harmless to cells through a Michael addition reaction (Forman, Zhang, and Rinna 2009; Lushchak 2012; Aquilano, Baldelli, and Ciriolo 2014). In this case, the sulfhydryl group acts as a nucleophile and binds, for instance, to an amine group or to an atom such as Cl, as well as attacks electrophilic sites of xenobiotics (X. Li 2009). Conjugates generated from this reaction, overall, are less toxic or are excreted from cells, which causes GSH depletion (Forman, Zhang, and Rinna 2009).

How it is measured or detected:
Liquid chromatography–mass spectrometry (Pallante et al. 1986; Plakunov et al. 1987; Pflugmacher et al. 1998; Wiegand et al. 2001a; Dai et al. 2008; Dionisio, Gautam, and Fomsgaard 2019).

Taxonomic applicability:
Plausible domain of applicability
Taxonomic applicability: The GSH conjugation is known to occur in eukaryotic cells.
Life stage applicability: GSH conjugation can be measured at any stage of life.
Sex applicability: GSH conjugation can be measured in both male and female species.

References:
Lushchak, Volodymyr I. 2012. “Glutathione Homeostasis and Functions: Potential Targets for Medical Interventions.” Journal of Amino Acids 2012 (February): 736837.
Hellou, Jocelyne, Neil W. Ross, and Thomas W. Moon. 2012. “Glutathione, Glutathione S-Transferase, and Glutathione Conjugates, Complementary Markers of Oxidative Stress in Aquatic Biota.” Environmental Science and Pollution Research International 19 (6): 2007–23.
Aquilano, Katia, Sara Baldelli, and Maria R. Ciriolo. 2014. “Glutathione: New Roles in Redox Signaling for an Old Antioxidant.” Frontiers in Pharmacology 5 (August): 196.
Forman, Henry Jay, Hongqiao Zhang, and Alessandra Rinna. 2009. “Glutathione: Overview of Its Protective Roles, Measurement, and Biosynthesis.” Molecular Aspects of Medicine 30 (1-2): 1–12.
Li, Xianchun. 2009. “Glutathione and Glutathione-S-Transferase in Detoxification Mechanisms.” In General, Applied and Systems Toxicology. Chichester, UK: John Wiley & Sons, Ltd. https://doi.org/10.1002/9780470744307.gat166.
Pallante, S. L., C. A. Lisek, D. M. Dulik, and C. Fenselau. 1986. “Glutathione Conjugates. Immobilized Enzyme Synthesis and Characterization by Fast Atom Bombardment Mass Spectrometry.” Drug Metabolism and Disposition: The Biological Fate of Chemicals 14 (3): 313–18.
Plakunov, I., T. A. Smolarek, D. L. Fischer, J. C. Wiley Jr, and W. M. Baird. 1987. “Separation by Ion-Pair High-Performance Liquid Chromatography of the Glucuronide, Sulfate and Glutathione Conjugates Formed from Benzo[a]pyrene in Cell Cultures from Rodents, Fish and Humans.” Carcinogenesis 8 (1): 59–66.
Pflugmacher, S., C. Wiegand, A. Oberemm, K. A. Beattie, E. Krause, G. A. Codd, and C. E. Steinberg. 1998. “Identification of an Enzymatically Formed Glutathione Conjugate of the Cyanobacterial Hepatotoxin Microcystin-LR: The First Step of Detoxication.” Biochimica et Biophysica Acta 1425 (3): 527–33.
Wiegand, C., E. Krause, C. Steinberg, and S. Pflugmacher. 2001a. “Toxicokinetics of Atrazine in Embryos of the Zebrafish (Danio Rerio).” Ecotoxicology and Environmental Safety 49 (3): 199–205.
Dai, Ming, Ping Xie, Gaodao Liang, Jun Chen, and Hehua Lei. 2008. “Simultaneous Determination of Microcystin-LR and Its Glutathione Conjugate in Fish Tissues by Liquid Chromatography-Tandem Mass Spectrometry.” Journal of Chromatography. B, Analytical Technologies in the Biomedical and Life Sciences 862 (1-2): 43–50.
Dionisio, Giuseppe, Maheswor Gautam, and Inge Sindbjerg Fomsgaard. 2019. “Identification of Azoxystrobin Glutathione Conjugate Metabolites in Maize Roots by LC-MS.” Molecules 24 (13). https://doi.org/10.3390/molecules24132473.